Pcdhga10 (MGI:MGI:1935227)
Organism: Mus musculus
Type: Gene Ontology causal activity model

Annotated activities:
- Pcdhga10 has no recorded molecular function [GO_REF:0000015]
Other statements:
- Pcdhga10 (located in membrane) [PMID 15347688]